A compound

Properties:
* Formula: C30H31NO9
* Exact mass: 549.1999
* Mol weight: 549.57

Reactions:
* Jadomycin A <=> this compound (R06670, EC 2.4.1.-)

Pathways:
* Biosynthesis of type II polyketide products (map01057)
* Biosynthesis of secondary metabolites (map01110)

Classification:
* Lipids > PK  Polyketides > PK08 Angucyclines
* Secondary metabolites in pathway maps [br08011.html] > Biosynthetic pathways and modules of secondary metabolites

Name of this compound: Jadomycin B
KEGG compound C12395

Cross-references:
* CAS: 149633-99-8
* PubChem: 582785
* KNApSAcK: C00016835
* NIKKAJI: J572.531C
